MNXR203756: reaction in the MetaNetX namespace

Reaction: a 2'-deoxyadenosine in double-stranded DNA + chloroethylene oxide = a 1,N(6)-etheno-2'-deoxyadenosine in double-stranded DNA + chloride + H2O
Not balanced or not checked.
Compounds:
- a 2'-deoxyadenosine in double-stranded DNA (MNXM1563319; rheaG:17897)
- chloroethylene oxide (MNXM3808; chebi:29129), C2H3ClO, charge 0, SMILES ClC1CO1
- a 1,N(6)-etheno-2'-deoxyadenosine in double-stranded DNA (MNXM1563321; rheaG:17903)
- chloride (MNXM735978; chebi:17996), Cl, charge -1, SMILES [Cl-]
- H2O (WATER; mnx:WATER), H2O, charge 0, SMILES [H]O[H]

The same reaction in each source database:
- Rhea 83647: chloroethylene oxide + a 2'-deoxyadenosine in double-stranded DNA = a 1,N(6)-etheno-2'-deoxyadenosine in double-stranded DNA + chloride + H2O + H(+)
